CMPK1 (Homo sapiens): relations recorded in Recon X
Pathway Commons derived these pairs by rule from the database's reactions. Any PMIDs belong to those reactions, and may not test the pair.

CMPK1 catalyses a step that follows the step catalysed by A4GALT [PMID 10462544, 10748143, 11912132]; ACAD8 [PMID 10462544, 11768308, 11912132]; ACAD9 [PMID 10462544, 11768308, 11912132]; ACADL [PMID 10462544, 11768308, 11912132]; ACADM [PMID 10462544, 11768308, 11912132]; ACADVL [PMID 10462544, 11768308, 11912132]; ACO1 [PMID 7061426, 7150652, 8717435, 10462544, 11912132, 16906315]; ACO2 [PMID 7061426, 7150652, 8717435, 10462544, 11912132, 16906315]; ACOT8 [PMID 179827, 9305892, 10462544, 11912132]; ACOX1 [PMID 10462544, 11768308, 11912132]; ACOX3 [PMID 10462544, 11768308, 11912132]; ACSS1 [PMID 7061426, 7150652, 8717435, 10462544, 11912132, 16906315]; ACSS2 [PMID 7061426, 7150652, 8717435, 10462544, 11912132, 16906315]; ACSS3 [PMID 7061426, 7150652, 8717435, 10462544, 11912132, 16906315]; AK1 [PMID 213049, 1657002, 8399394, 9342341, 9593124, 10462544 and 2 more]; AK2 [PMID 40615, 213049, 1657002, 5484814, 6182143, 8399394 and 5 more]; AK5 [PMID 213049, 1657002, 8399394, 9342341, 9593124, 10215863 and 3 more]; AK7 [PMID 213049, 1657002, 8399394, 9342341, 9593124, 10462544 and 2 more]; ALDH5A1 [PMID 4276999, 10462544, 11912132, 11945275]; ALG5 [PMID 8280060, 10359825, 10462544, 11912132]; CDIPT [PMID 2425833, 8110188, 9407135, 10462544, 11912132]; CEPT1 [PMID 226153, 8244986, 10191259, 10462544, 11912132, 12221122]; CHPT1 [PMID 10191259, 10462544, 11912132, 12221122]; CRLS1 [PMID 10462544, 10799718, 11912132, 16457353]; CTPS1 [PMID 10462544, 11912132].
CMPK1 catalyses a step that follows the step catalysed by CTPS2 [PMID 10462544, 11912132]; DCK [PMID 1406603, 9342341, 10387103, 10462544, 11912132, 12535661]; DCTD [PMID 7642519, 7685356, 10462544, 11912132]; DPAGT1 [PMID 10462544, 11912132]; DPM2 [PMID 7680492, 8193350, 8407896, 8806613, 9325057, 9463366 and 7 more]; ENPP1 [PMID 10462544, 11912132]; ENPP2 [PMID 10462544, 11912132]; GNE [PMID 10330343, 10431835, 10462544, 11912132]; GUK1 [PMID 10462544, 11912132]; GYG1 [PMID 8602861, 9857012, 10462544, 11912132, 15238248]; GYG2 [PMID 8602861, 9857012, 10462544, 11912132, 15238248]; GYS1 [PMID 8602861, 9857012, 10462544, 11912132, 15238248]; GYS2 [PMID 8602861, 9857012, 10462544, 11912132, 15238248]; HAS2 [PMID 8651928, 8798477, 8798544, 9083017, 10462544, 11912132 and 1 more]; HAS3 [PMID 8651928, 8798477, 8798544, 9083017, 10462544, 11912132 and 1 more]; HMGCR [PMID 9923963, 10462544, 11306702, 11912132]; KIAA0319 [PMID 4276999, 10462544, 11912132, 11945275]; NME1 [PMID 3026468, 7050910, 10462544, 11912132]; NME2 [PMID 3026468, 7050910, 10462544, 11912132]; NME3 [PMID 10462544, 11912132]; NME6 [PMID 10462544, 11912132]; OTC [PMID 7061426, 7150652, 8717435, 10462544, 11912132, 16906315]; PGS1 [PMID 10462544, 10799718, 11912132]; PIGA [PMID 7680492, 8193350, 8407896, 8806613, 9325057, 9463366 and 7 more]; PIGC [PMID 7680492, 8193350, 8407896, 8806613, 9325057, 9463366 and 7 more].
CMPK1 catalyses a step that follows the step catalysed by PIGH [PMID 7680492, 8193350, 8407896, 8806613, 9325057, 9463366 and 7 more]; PIGP [PMID 7680492, 8193350, 8407896, 8806613, 9325057, 9463366 and 7 more]; PIGQ [PMID 7680492, 8193350, 8407896, 8806613, 9325057, 9463366 and 7 more]; QPRT [PMID 422125, 1577759, 4288894, 4803836, 9689047, 10462544 and 1 more]; RPL36A [PMID 10462544, 11912132, 11923312, 12906824, 15893380]; RRM1 [PMID 10462544, 11912132, 14729598]; RRM2 [PMID 10462544, 11912132, 14729598]; RRM2B [PMID 6997299, 8483833, 10462544, 11912132]; SELENOI [PMID 10191259, 10462544, 11912132, 12221122, 17132865]; SI [PMID 10462544, 11912132, 11945275]; SLC25A19 [PMID 10462544, 11226231, 11912132]; SLC35A1 [PMID 9010752, 9644260, 10462544, 11912132, 12759756]; SLC35A2 [PMID 8889805, 9010752, 9399569, 9562625, 10462544, 11784306 and 1 more]; SLC35A3 [PMID 1730575, 3093474, 10393322, 10462544, 11912132, 15082721 and 2 more]; SLC35B4 [PMID 1730575, 3093474, 10393322, 10462544, 11912132, 15082721 and 2 more]; SLC35D1 [PMID 10462544, 11322953, 11912132]; SLC35D2 [PMID 1730575, 3093474, 10393322, 10462544, 11912132, 15082721 and 2 more]; UCK1 [PMID 8812458, 10462544, 11306702, 11912132, 12199906]; UCK2 [PMID 8812458, 10462544, 11306702, 11912132, 12199906]; UGP2 [PMID 9119383, 10462544, 11912132]; UGT1A1 [PMID 1339448, 2229315, 2627761, 3090812, 3988241, 7263841 and 13 more].
CMPK1 catalyses a step that precedes the step catalysed by ACAD8 [PMID 10462544, 11768308, 11912132]; ACAD9 [PMID 10462544, 11768308, 11912132]; ACADL [PMID 10462544, 11768308, 11912132]; ACADM [PMID 10462544, 11768308, 11912132]; ACADVL [PMID 10462544, 11768308, 11912132]; ACO1 [PMID 7061426, 7150652, 8717435, 10462544, 11912132, 16906315]; ACO2 [PMID 7061426, 7150652, 8717435, 10462544, 11912132, 16906315]; ACOT8 [PMID 179827, 9305892, 10462544, 11912132]; ACOX1 [PMID 10462544, 11768308, 11912132]; ACOX3 [PMID 10462544, 11768308, 11912132]; ACSS1 [PMID 7061426, 7150652, 8717435, 10462544, 11912132, 16906315]; ACSS2 [PMID 7061426, 7150652, 8717435, 10462544, 11912132, 16906315]; ACSS3 [PMID 7061426, 7150652, 8717435, 10462544, 11912132, 16906315]; AK5 [PMID 10215863, 10462544, 11912132]; ALDH5A1 [PMID 4276999, 10462544, 11912132, 11945275]; CDIPT [PMID 2425833, 10462544, 11912132]; CDS1 [PMID 10462544, 11912132]; CEPT1 [PMID 10191259, 10462544, 11912132, 12221122]; CHPT1 [PMID 10191259, 10462544, 11912132, 12221122]; CMAS [PMID 9689047, 10462544, 11912132]; CTPS1 [PMID 10462544, 11912132]; CTPS2 [PMID 10462544, 11912132]; DCK [PMID 9342341, 10387103, 10462544, 11912132, 12535661]; DCTD [PMID 7642519, 7685356, 10462544, 11912132]; GUK1 [PMID 10462544, 11912132].
CMPK1 catalyses a step that precedes the step catalysed by HMGCR [PMID 9923963, 10462544, 11306702, 11912132]; KIAA0319 [PMID 4276999, 10462544, 11912132, 11945275]; NME1 [PMID 3026468, 7050910, 9924799, 10462544, 11912132]; NME2 [PMID 3026468, 7050910, 9924799, 10462544, 11912132]; NME3 [PMID 10462544, 11912132]; NME6 [PMID 10462544, 11912132]; NT5C [PMID 10462544, 11133996, 11912132]; NT5C3A [PMID 10462544, 11795870, 11912132]; OTC [PMID 7061426, 7150652, 8717435, 10462544, 11912132, 16906315]; PCYT1A [PMID 10462544, 11912132]; PCYT1B [PMID 10462544, 11912132]; PCYT2 [PMID 10462544, 11912132]; QPRT [PMID 422125, 1577759, 4288894, 4803836, 9689047, 10462544 and 1 more]; RPL36A [PMID 10462544, 11912132, 11923312, 12906824, 15893380]; RRM1 [PMID 10462544, 11912132, 14729598, 16376858]; RRM2 [PMID 10462544, 11912132, 14729598, 16376858]; RRM2B [PMID 6997299, 8483833, 10462544, 11912132]; SELENOI [PMID 10191259, 10462544, 11912132, 12221122]; SI [PMID 10462544, 11912132, 11945275]; SLC25A19 [PMID 10462544, 11226231, 11912132]; SLC35A1 [PMID 9010752, 9644260, 10462544, 11912132, 12759756]; SLC35A2 [PMID 8889805, 9010752, 9399569, 9562625, 10462544, 11784306 and 1 more]; SLC35A3 [PMID 1730575, 3093474, 10393322, 10462544, 11912132, 15082721 and 2 more]; SLC35B4 [PMID 1730575, 3093474, 10393322, 10462544, 11912132, 15082721 and 2 more]; SLC35D1 [PMID 10462544, 11322953, 11912132].
CMPK1 catalyses a step that precedes the step catalysed by SLC35D2 [PMID 1730575, 3093474, 10393322, 10462544, 11912132, 15082721 and 2 more]; UAP1 [PMID 9603950, 10462544, 11912132]; UAP1L1 [PMID 9603950, 10462544, 11912132]; UGP2 [PMID 9119383, 10462544, 11912132].
CMPK1 controls consumption of 2'-deoxycytosine 5'-monophosphate(2-) [PMID 10462544, 11912132]; CDP(3-) [PMID 40615, 10462544, 11912132]; CTP(4-) [PMID 10462544, 11912132]; UDP(3-) [PMID 40615, 10462544, 11912132]; UTP(4-) [PMID 10462544, 11912132]; cytidine 5'-monophosphate(2-) [PMID 10462544, 11912132]; dADP(3-) [PMID 10462544, 11912132]; dATP(4-) [PMID 10462544, 11912132]; dCDP(3-) [PMID 40615, 10462544, 11912132]; dCTP [PMID 10462544, 11912132]; dGDP(3-) [PMID 10462544, 11912132]; dGTP [PMID 10462544, 11912132]; uridine 5'-monophosphate(2-) [PMID 10462544, 11912132].
CMPK1 controls production of 2'-deoxycytosine 5'-monophosphate(2-) [PMID 40615, 10462544, 11912132]; CDP(3-) [PMID 10462544, 11912132]; CTP(4-) [PMID 10462544, 11912132]; UDP(3-) [PMID 10462544, 11912132]; UTP(4-) [PMID 10462544, 11912132]; cytidine 5'-monophosphate(2-) [PMID 40615, 10462544, 11912132]; dADP(3-) [PMID 211388, 2542324, 10462544, 11912132]; dATP(4-) [PMID 10462544, 11912132]; dCDP(3-) [PMID 10462544, 11912132]; dCTP [PMID 10462544, 11912132]; dGDP(3-) [PMID 10462544, 11912132]; dGTP [PMID 10462544, 11912132]; uridine 5'-monophosphate(2-) [PMID 40615, 10462544, 11912132].